Organism: Mus musculus

Receptors in cell-cell communication lists:
1. App (Amyloid-beta precursor protein): listed by Baccin 2020; most lists have ligand and receptor the other way round; membrane ligand; curators' verdict: incorrect

Ligand: Cav1
Protein name: Caveolin-1